Pathway figure: Rheumatoid Arthritis, Immunosenescence and the Hallmarks of Aging
Paper: Rheumatoid Arthritis, Immunosenescence and the Hallmarks of Aging. Paulina Chalan, et al. Curr Aging Sci. 2015 Jul;8(2):131-146. PMC5388800, F1
Possible Homo sapiens genes, matched automatically to the figure's text: CD4, FAS, CD34, CD28, PFKFB3, BMF, CD70, DNMT3A, IFNG

Caption: Depiction of senescence-associated alterations reported within A) hematopoietic stem cells (HSC) in bone marrow and peripheral blood, B) naive CD4+ T-cells in peripheral blood, C) senescent (CD28-) CD4+ T-cells in peripheral blood and D) senescent (CD28-) CD4+ T-cells in the inflamed joint of RA patients. A) In RA, bone marrow-derived hematopoietic stem cells (defined as CD34+) show impaired proliferative capacity and increased expression of Fas, rendering them apoptosis-sensitive. Consequently, RA patients show reduced HSC numbers at the level of the bone marrow. Peripheral blood-derived CD34+ HSC show similar defects in proliferation and increased susceptibility to apoptosis. Increased apoptosis sensitivity is via impaired ERK pathway signaling and/or age-inappropriate telomere erosion of CD34+ HSC in peripheral blood. B) Reduced thymic output in RA was evidenced by reductions of circulating recent thymic emigrants (defined as CD31+ or T-cell receptor excision circle (TREC)+ T-cells). This is explained by inadequate supply of HSC from the bone marrow and/or age-inappropriate enhanced thymic atrophy. Peripheral blood naive T-cells (defined as CD31+CD28+) are characterized by telomere shortening, increased levels of oxidized lesions and double-strand DNA breaks, decreased telomerase activity, deficiency of proteins involved in the DNA damage response (phosphorylated forms of ATM and downstream p53), overactivation of DNA-PKCs-JNK pathway, overexpression of proapoptotic proteins Bim, Bmf and downregulation of antiapoptotic protein Bcl-2. Defects of naive CD4+ T-cells may facilitate their accelerated differentiation towards the senescent state, when subjected to proliferative stress and enhance apoptosis. C) Compensatory hyperproliferation of the naive CD4+ T-cell pool leads to the expansion of senescent cells (characterized by the loss of CD28, de novo expression of NK receptors [KIR/KAR, CD56, NKG2D], upregulation of CD57, CD70, CX3CR1, expression of IFN-γ, TNF-α and cytotoxic molecules). Senescent CD4+ T-cells show further increase of DNA damage (double-strand breaks, oxidized DNA lesions and diminished levels of ATM and p53 phosphorylation) relative to naive CD4+ T-cells. Diminished activity of JNK and ERK pathways is associated with the increased expression of anti-apoptotic protein Bcl-2 and concomitant resistance to apoptosis of senescent CD4+ T-cells. D) Expression of CX3CR1 facilitates migration of senescent CD4+ T-cells towards soluble Fractalkine (FKN) abundant at the level of synovium. Interaction with FKN expressed on the surface of fibroblast-like synoviocytes (FLS) augments expression of IFN-γ, TNF-α and stimulates release of cytotoxic granules by senescent T-cells and enhances proliferation and FKN expression by FLS. IFN-γ production is also promoted by the interaction of NKG2D with FLS-expressed MIC. IL-12 increased at the level of inflamed joints, may restore CD28 expression by senescent T-cells.
